compound 22 [PMID: 17276684]
Type: synthetic organic

Targets:
1. mGlu1 receptor [GRM1] (allosteric modulator, negative; pKi 8.4; human; PMID 17276684)
2. mGlu1 receptor [Grm1] (allosteric modulator, negative; pIC50 6.8; rat; PMID 17276684)